Signaling Pathway Inhibitors, miRNA, and Nanocarrier-Based Pharmacotherapeutics for the Treatment of Lung Cancer: A Review
Signaling Pathway Inhibitors, miRNA, and Nanocarrier-Based Pharmacotherapeutics for the Treatment of Lung Cancer: A Review. Shadab Md, et al. Pharmaceutics. 2021 Dec;13(12):2120. PMC8708027, F3

Showing the role of PI3K/Akt pathway in lung cancer. Pyruvate dehydrogenase kinases (PDKs), Phosphatidylinositol 4,5-bisphosphate (PIP), mammalian target of rapamycin (mTOR), eukaryotic translation initiation factor 4E-binding protein 1 (4E-BP1), TSC Complex Subunit 1 (TSC1), cyclin-dependent kinase (CDK), pRB (retinoblastoma protein), mouse double minute 2 (Mdm2), nuclear factor kappa-light-chain-enhancer of activated B cells (NF-kB) and nuclear factor of kappa light polypeptide gene enhancer in B-cells inhibitor, alpha (IKBα).

Automatic matches of the figure's words to Homo sapiens gene names (unchecked): MDM2, PDK1, BAD, BAX, TSC1, TSC2, MTOR
